Organism: Trypanosoma cruzi (strain CL Brener)

Member: Ubiquinone biosynthesis protein COQ4 homolog 2, mitochondrial, gene Tc00.1047053506753.170, UniProt Q4DLX3, EC 4.1.1.130
  a 4-hydroxy-3-methoxy-5-(all-trans-polyprenyl)benzoate + H(+) = a 2-methoxy-6-(all-trans-polyprenyl)phenol + CO2 [RHEA:81179]
  Cofactors: Zn(2+)
  Location: Mitochondrion inner membrane; Peripheral membrane protein; Matrix side
  Evidence for the pathway: by sequence model
Member: Ubiquinone biosynthesis protein COQ4 homolog 1, mitochondrial, gene Tc00.1047053510357.70, UniProt Q4DBV7, EC 4.1.1.130
  a 4-hydroxy-3-methoxy-5-(all-trans-polyprenyl)benzoate + H(+) = a 2-methoxy-6-(all-trans-polyprenyl)phenol + CO2 [RHEA:81179]
  Cofactors: Zn(2+)
  Location: Mitochondrion inner membrane; Peripheral membrane protein; Matrix side
  Function: Lyase that catalyzes the C1-decarboxylation of 4-hydroxy-3-methoxy-5-(all-trans-polyprenyl)benzoic acid into 2-methoxy-6-(all-trans-polyprenyl)phenol during ubiquinone biosynthesis.
  Evidence for the pathway: by sequence model

Pathway: ubiquinone biosynthesis (cofactor biosynthesis) in Trypanosoma cruzi (strain CL Brener).
